MNXR157616: Galactolipid galactosyltransferase(20:5(5Z,8Z,11Z,14Z,17Z)/16:3(6Z,9Z,12Z))

Reaction: 1,2-Diacyl-sn-glycerol(14:0/16:0) (MNXM1091498) + Digalactosyl-diacylglycerol(20:5(5Z,8Z,11Z,14Z,17Z)/16:3(6Z,9Z,12Z)) (MNXM1092847) = 1,2-Diacyl-3-O-galactosyl-sn-glycerol(14:0/16:0) (MNXM1093362) + 1,2-Diacyl-3-O-galactosyl-sn-glycerol(20:5(5Z,8Z,11Z,14Z,17Z)/16:3(6Z,9Z,12Z)) (MNXM1093380)
Not balanced or not checked.
Compounds:
- 1,2-Diacyl-sn-glycerol(14:0/16:0) (MNXM1091498; biggM:12dgr140160)
- Digalactosyl-diacylglycerol(20:5(5Z,8Z,11Z,14Z,17Z)/16:3(6Z,9Z,12Z)) (MNXM1092847; biggM:dgdg205n3163n4)
- 1,2-Diacyl-3-O-galactosyl-sn-glycerol(14:0/16:0) (MNXM1093362; biggM:mgdg140160)
- 1,2-Diacyl-3-O-galactosyl-sn-glycerol(20:5(5Z,8Z,11Z,14Z,17Z)/16:3(6Z,9Z,12Z)) (MNXM1093380; biggM:mgdg205n3163n4)

The same reaction in each source database:
- BiGG GGGT_EPA_HDTE_1_h (Galactolipid galactosyltransferase(20:5(5Z,8Z,11Z,14Z,17Z)/16:3(6Z,9Z,12Z))): 1,2-Diacyl-sn-glycerol(14:0/16:0) + Digalactosyl-diacylglycerol(20:5(5Z,8Z,11Z,14Z,17Z)/16:3(6Z,9Z,12Z)) = 1,2-Diacyl-3-O-galactosyl-sn-glycerol(14:0/16:0) + 1,2-Diacyl-3-O-galactosyl-sn-glycerol(20:5(5Z,8Z,11Z,14Z,17Z)/16:3(6Z,9Z,12Z))
